Reaction: L-homoserine (MNXM353) [side 1] + L-ornithine (MNXM741175) [side 2] = L-homoserine (MNXM353) [side 2] + L-ornithine (MNXM741175) [side 1]
Mass and charge balanced. Transport between compartments.

The same reaction in each source database:
- BiGG: Ornithine [cytosol] + L-Homoserine [extracellular] = L-Homoserine [cytosol] + Ornithine [extracellular]
- VMH: L-homoserine [cytosol] + Ornithine [extracellular] => Ornithine [cytosol] + L-homoserine [extracellular]

Names: Amino Acid-Polyamine-Organocation (APC)
EC numbers: 2.A.3.8.15
Source identifiers: BiGG r2038, VMH r2038
MetaNetX MNXR105947
